EC 5.1.3.27: dTDP-4-dehydro-6-deoxy-D-glucose 3-epimerase (BRENDA)
Reaction: dTDP-4-dehydro-6-deoxy-alpha-D-glucose = dTDP-4-dehydro-6-deoxy-alpha-D-gulose
Class: Isomerases > Racemases and epimerases > Acting on carbohydrates and derivatives
Synonyms: dTDP-4-keto-6-deoxy-D-glucose 3-epimerase, dTDP-4-keto-6-deoxyglucose 3-epimerase, dTDP-deoxyglucose 3-epimerase, GerF
BRENDA pathways: dTDPLrhamnose biosynthesis
KEGG pathways: Biosynthesis of secondary metabolites; Polyketide sugar unit biosynthesis
MetaCyc pathways: dTDP-6-deoxy-alpha-D-allose biosynthesis

Protein in Streptomyces sp.: studied in [Sohng 2004]; gerF (Q331R1) [Thuy 2007]
Natural substrates and products in Streptomyces sp.: dTDP-4-dehydro-6-deoxy-alpha-D-glucose -> dTDP-4-dehydro-6-deoxy-beta-D-gulose (the enzyme is involved in the mycinose biosynthetic pathway of several macrolide antibiotics) [Thuy 2007]
Substrates and products in Streptomyces sp.: dTDP-4-dehydro-6-deoxy-alpha-D-glucose -> dTDP-4-dehydro-6-deoxy-beta-D-gulose (dTDP-4-dehydro-6-deoxy-D-glucopyranose. The enzyme exhibits epimerase activity, as evidenced by the detection of maltol, the decomposition product of the activated intermediate) [Sohng 2004]; dTDP-4-dehydro-6-deoxy-alpha-D-glucose -> dTDP-4-dehydro-6-deoxy-beta-D-gulose (failures to acquire an isolation product from the GerF enzyme assay (detection of maltol, the decomposition product of the activated intermediate). However, the successful isolation of dTDP-6-deoxy-D-allose (in a coupled assay with GerKI) provides evidence sufficient to confirm that GerF functions as a dTDP-4-keto-6-deoxyglucose 3-epimerase in the mycinose biosynthesis pathway) [Thuy 2007]
Function in Streptomyces sp.: physiological function (the enzyme is involved in the mycinose biosynthetic pathway of several macrolide antibiotics) [Sohng 2004, Thuy 2007]
Subunits in Streptomyces sp.: x * 38000, including the 6 His-tag and thioredoxin-tagged fusion protein, SDS-PAGE [Thuy 2007]
Molecular weight in Streptomyces sp.: 38000 Da (x * 38000, including the 6 His-tag and thioredoxin-tagged fusion protein, SDS-PAGE) [Thuy 2007]
Cloning in Streptomyces sp.: expression in Eschericha coli using recombinant expression vector pHJ3 [Sohng 2004]; expression in Escherichia coli BL21 [Thuy 2007]
Purification in Streptomyces sp.: recombinant enzyme [Sohng 2004, Thuy 2007]
Names used in Streptomyces sp.: dTDP-4-keto-6-deoxy-D-glucose 3-epimerase [Sohng 2004]; dTDP-deoxyglucose 3-epimerase [Sohng 2004]; GerF [Sohng 2004, Thuy 2007]; dTDP-4-keto-6-deoxyglucose 3-epimerase [Thuy 2007]

References:
[Sohng 2004] Sohng, J.K.; Kim, H.J.; Nam, D.H.; Lim, D.O.; Han, J.M.; Lee, H.J.; Yoo, J.C. Cloning, expression, and biological function of a dTDP-deoxyglucose epimerase (gerF) gene from Streptomyces sp. GERI-155 (2004), Biotechnol. Lett., 26, 185-191.
[Thuy 2007] Thuy, T.T.; Liou, K.; Oh, T.J.; Kim, D.H.; Nam, D.H.; Yoo, J.C.; Sohng, J.K. Biosynthesis of dTDP-6-deoxy-beta-D-allose, biochemical characterization of dTDP-4-keto-6-deoxyglucose reductase (GerKI) from Streptomyces sp. KCTC 0041BP (2007), Glycobiology, 17, 119-126.